Organism: Symbiobacterium thermophilum (strain DSM 24528 / JCM 14929 / IAM 14863 / T)

Sub-pathway: L-histidine from 5-phospho-alpha-D-ribose 1-diphosphate
Step 1 of 9: ATP phosphoribosyltransferase, gene hisG (STH2838), UniProt Q67KH5, EC 2.4.2.17
  1-(5-phospho-beta-D-ribosyl)-ATP + diphosphate = 5-phospho-alpha-D-ribose 1-diphosphate + ATP [RHEA:18473]
  Location: Cytoplasm
  Evidence for the pathway: by sequence model
Step 1 of 9: ATP phosphoribosyltransferase regulatory subunit, gene hisZ (STH2839), UniProt Q67KH4
  Location: Cytoplasm
  Function: Required for the first step of histidine biosynthesis. May allow the feedback regulation of ATP phosphoribosyltransferase activity by histidine.
  Evidence for the pathway: by sequence model
Step 4 of 9: 1-(5-phosphoribosyl)-5-[(5-phosphoribosylamino)methylideneamino] imidazole-4-carboxamide isomerase, gene hisA (STH2834), UniProt Q67KH9, EC 5.3.1.16
  1-(5-phospho-beta-D-ribosyl)-5-[(5-phospho-beta-D-ribosylamino)methylideneamino]imidazole-4-carboxamide = 5-[(5-phospho-1-deoxy-D-ribulos-1-ylimino)methylamino]-1-(5-phospho-beta-D-ribosyl)imidazole-4-carboxamide [RHEA:15469]
  Location: Cytoplasm
  Evidence for the pathway: by sequence model
Step 5 of 9: Imidazole glycerol phosphate synthase subunit HisF, gene hisF (STH2833), UniProt Q67KI0, EC 4.3.2.10
  5-[(5-phospho-1-deoxy-D-ribulos-1-ylimino)methylamino]-1-(5-phospho-beta-D-ribosyl)imidazole-4-carboxamide + L-glutamine = D-erythro-1-(imidazol-4-yl)glycerol 3-phosphate + 5-amino-1-(5-phospho-beta-D-ribosyl)imidazole-4-carboxamide + L-glutamate + H(+) [RHEA:24793]
  Location: Cytoplasm
  Evidence for the pathway: by sequence model
Step 5 of 9: Imidazole glycerol phosphate synthase subunit HisH, gene hisH (STH2835), UniProt Q67KH8, EC 4.3.2.10, 3.5.1.2
  5-[(5-phospho-1-deoxy-D-ribulos-1-ylimino)methylamino]-1-(5-phospho-beta-D-ribosyl)imidazole-4-carboxamide + L-glutamine = D-erythro-1-(imidazol-4-yl)glycerol 3-phosphate + 5-amino-1-(5-phospho-beta-D-ribosyl)imidazole-4-carboxamide + L-glutamate + H(+) [RHEA:24793]
  L-glutamine + H2O = L-glutamate + NH4(+) [RHEA:15889]
  Location: Cytoplasm
  Function: IGPS catalyzes the conversion of PRFAR and glutamine to IGP, AICAR and glutamate. The HisH subunit catalyzes the hydrolysis of glutamine to glutamate and ammonia as part of the synthesis of IGP and AICAR. The resulting ammonia molecule is channeled to the active site of HisF.
  Evidence for the pathway: by sequence model
Step 6 of 9: Imidazoleglycerol-phosphate dehydratase, gene hisB (STH2836), UniProt Q67KH7, EC 4.2.1.19
  D-erythro-1-(imidazol-4-yl)glycerol 3-phosphate = 3-(imidazol-4-yl)-2-oxopropyl phosphate + H2O [RHEA:11040]
  Location: Cytoplasm
  Evidence for the pathway: by sequence model
Step 7 of 9: Histidinol-phosphate aminotransferase, gene hisC (STH2831), UniProt Q67KI2, EC 2.6.1.9
  L-histidinol phosphate + 2-oxoglutarate = 3-(imidazol-4-yl)-2-oxopropyl phosphate + L-glutamate [RHEA:23744]
  Cofactors: pyridoxal 5'-phosphate
  Evidence for the pathway: by sequence model
Step 9 of 9: Histidinol dehydrogenase, gene hisD (STH2837), UniProt Q67KH6, EC 1.1.1.23
  L-histidinol + 2 NAD(+) + H2O = L-histidine + 2 NADH + 3 H(+) [RHEA:20641]
  Cofactors: Zn(2+)
  Function: Catalyzes the sequential NAD-dependent oxidations of L-histidinol to L-histidinaldehyde and then to L-histidine.
  Evidence for the pathway: by sequence model

Pathway: L-histidine biosynthesis (amino-acid biosynthesis) in Symbiobacterium thermophilum (strain DSM 24528 / JCM 14929 / IAM 14863 / T).
